# conserved hypothetical protein (PA3129); also called yohI

Organism: Pseudomonas aeruginosa PAO1
Location: Cytoplasmic
General function: tRNA processing, oxidation-reduction process
Specific function: tRNA dihydrouridine synthase activity, flavin adenine dinucleotide binding, catalytic activity